Goffin2010_L_plantarum_Metabolism (BioModels MODEL1011090000): Valine  leucine  and isoleucine metabolism
Organism: Lactiplantibacillus plantarum
2 reactions and 1 gene.

1. isoleucine transaminase (ILETA), EC 2.6.1.42
   2 Oxoglutarate + L Isoleucine <=> S 3 Methyl 2 oxopentanoate + L Glutamate  (cytosol)
   Genes: lp_2390

2. valine transaminase (VALTA), EC 2.6.1.42
   2 Oxoglutarate + L Valine <=> 3 Methyl 2 oxobutanoate + L Glutamate  (cytosol)
   Genes: lp_2390